Automatic matches of the figure's words to Homo sapiens gene names (unchecked): BAX, SMAD2, SMAD3, MMP2, MMP9

Caption: Suggested mechanism of EtSCT action in CCl4-induced hepatic injury. In this scheme, the protective effects of EtSCT are thought to be exerted via the suppression of hepatic apoptosis, inflammation, and liver fibrosis induced by CCl4 injection through the inhibition of lipid peroxidation and apoptosis in hepatocytes, the TNF-α signaling pathway in Kupffer cells, and the TGF-β signaling pathway in stellate cells.
Paper: Ethanol extracts collected from the Styela clava tunic alleviate hepatic injury induced by carbon tetrachloride (CCl4) through inhibition of hepatic apoptosis, inflammation, and fibrosis. Eun Kyoung Koh, et al. J Toxicol Pathol. 2017 Oct;30(4):291-306. PMC5660951, F7
Pathway figure: Suggested mechanism of EtSCT action in CCl4-induced hepatic injury
